Pathway: Secondary metabolite biosynthesis
Organism: Talaromyces variabilis (Penicillium variabile)

Class: Secondary metabolite biosynthesis

Member: Hybrid PKS-NRPS synthetase pvhA, gene pvhA, UniProt A0A3T0QHT6, EC 2.3.1.-, 6.3.2.-
  Function: Hybrid PKS-NRPS synthetase; part of the gene cluster that mediates the biosynthesis of varicidin A, an antifungal natural product containing a cis-octahydrodecalin core (PubMed:30609896). The PKS module of pvhA together with the enoylreductase pvhC catalyze the formation of the polyketide unit which is then conjugated to L-isoleucine by the condensation domain of the NRPS module (PubMed:30609896). Activity of the Dieckmann cyclase domain (RED) of pvhA results in release of an acyclic tetramate (PubMed:30609896). The cytochrome P450 monooxygenase pvhE then catalyzes the oxidation of the C21 methyl group to a to carboxylate group (PubMed:30609896). The methyltransferase pvhD then further methylates the pvhE product (PubMed:30609896). The Diels-Alderase pvhB is able to catalyze Diels-Alder cycloaddition using both pvhE and pvhD products as substrates to form the decalin ring, yielding varicidin B and A, respectively (PubMed:30609896).
  Evidence for the pathway: experimental (PMID:30609896)
Member: Diels-Alderase pvhB, gene pvhB, UniProt A0A3Q9U4G3, EC 5.5.1.-
  Function: Diels-Alderase; part of the gene cluster that mediates the biosynthesis of varicidin A, an antifungal natural product containing a cis-octahydrodecalin core (PubMed:30609896). The PKS module of pvhA together with the enoylreductase pvhC catalyze the formation of the polyketide unit which is then conjugated to L-isoleucine by the condensation domain of the NRPS module (PubMed:30609896). Activity of the Dieckmann cyclase domain (RED) of pvhA results in release of an acyclic tetramate (PubMed:30609896). The cytochrome P450 monooxygenase pvhE then catalyzes the oxidation of the C21 methyl group to a to carboxylate group (PubMed:30609896). The methyltransferase pvhD then further methylates the pvhE product (PubMed:30609896). The Diels-Alderase pvhB is able to catalyze Diels-Alder cycloaddition using both pvhE and pvhD products as substrates to form the decalin ring, yielding varicidin B and A, respectively (PubMed:30609896).
  Evidence for the pathway: experimental (PMID:30609896)
Member: Trans-enoyl reductase pvhC, gene pvhC, UniProt A0A3Q9U4Z5, EC 1.-.-.-
  Function: Trans-enoyl reductase; part of the gene cluster that mediates the biosynthesis of varicidin A, an antifungal natural product containing a cis-octahydrodecalin core (PubMed:30609896). The PKS module of pvhA together with the enoylreductase pvhC catalyze the formation of the polyketide unit which is then conjugated to L-isoleucine by the condensation domain of the NRPS module (PubMed:30609896). Activity of the Dieckmann cyclase domain (RED) of pvhA results in release of an acyclic tetramate (PubMed:30609896). The cytochrome P450 monooxygenase pvhE then catalyzes the oxidation of the C21 methyl group to a to carboxylate group (PubMed:30609896). The methyltransferase pvhD then further methylates the pvhE product (PubMed:30609896). The Diels-Alderase pvhB is able to catalyze Diels-Alder cycloaddition using both pvhE and pvhD products as substrates to form the decalin ring, yielding varicidin B and A, respectively (PubMed:30609896).
  Evidence for the pathway: experimental (PMID:30609896)
Member: Methyltransferase pvhD, gene pvhD, UniProt A0A3Q9U4A9, EC 2.1.1.-
  Function: Methyltransferase; part of the gene cluster that mediates the biosynthesis of varicidin A, an antifungal natural product containing a cis-octahydrodecalin core (PubMed:30609896). The PKS module of pvhA together with the enoylreductase pvhC catalyze the formation of the polyketide unit which is then conjugated to L-isoleucine by the condensation domain of the NRPS module (PubMed:30609896). Activity of the Dieckmann cyclase domain (RED) of pvhA results in release of an acyclic tetramate (PubMed:30609896). The cytochrome P450 monooxygenase pvhE then catalyzes the oxidation of the C21 methyl group to a to carboxylate group (PubMed:30609896). The methyltransferase pvhD then further methylates the pvhE product (PubMed:30609896). The Diels-Alderase pvhB is able to catalyze Diels-Alder cycloaddition using both pvhE and pvhD products as substrates to form the decalin ring, yielding varicidin B and A, respectively (PubMed:30609896).
  Evidence for the pathway: experimental (PMID:30609896)
Member: Cytochrome P450 monooxygenase pvhE, gene pvhE, UniProt A0A3S5HYN5, EC 1.-.-.-
  Cofactors: heme
  Location: Membrane; Single-pass membrane protein
  Function: Cytochrome P450 monooxygenase; part of the gene cluster that mediates the biosynthesis of varicidin A, an antifungal natural product containing a cis-octahydrodecalin core (PubMed:30609896). The PKS module of pvhA together with the enoylreductase pvhC catalyze the formation of the polyketide unit which is then conjugated to L-isoleucine by the condensation domain of the NRPS module (PubMed:30609896). Activity of the Dieckmann cyclase domain (RED) of pvhA results in release of an acyclic tetramate (PubMed:30609896). The cytochrome P450 monooxygenase pvhE then catalyzes the oxidation of the C21 methyl group to a to carboxylate group (PubMed:30609896). The methyltransferase pvhD then further methylates the pvhE product (PubMed:30609896). The Diels-Alderase pvhB is able to catalyze Diels-Alder cycloaddition using both pvhE and pvhD products as substrates to form the decalin ring, yielding varicidin B and A, respectively (PubMed:30609896).
  Evidence for the pathway: experimental (PMID:30609896)
